# TIAL1
Type: protein
Organism: Homo sapiens
Identifier: Q01085
Protein name: Nucleolysin TIAR

Curated causal relations that act on it:
- RUNX3 (Runt-related transcription factor 3) represses the expression of TIAL1 by transcriptional regulation (indirect).
  Evidence (PMID 17956589; Homo sapiens, MKN-1 cell): Comprehensive analysis using a cDNA microarray showed that RUNX3 upregulated 17 apoptosis-related genes (including FADD, TRAF6, caspase-2, ING1, ING4, Calpain 10, and DNase1) and downregulated 135 apoptosis-related genes (including FLIP, PEA15, TXN2, HSPD1, IKK, and TIAL1) in MKN-1 cells.